Sco-GEM: Histidine metabolism
Organism: Streptomyces coelicolor A3(2)
18 reactions and 18 genes.
The model file names no subsystems; reactions are grouped by the subsystem or pathway that their identifiers have in BiGG, VMH, KEGG or MetaCyc, so a group may be only a fragment of its pathway.

- ATP + alpha-D-Ribose 5-phosphate <-> AMP + H+ + 5-Phospho-alpha-D-ribose 1-diphosphate in the cytoplasm. phosphoribosylpyrophosphate synthetase (EC 2.7.6.1), encoded by SCO0782 or SCO3123.
- ATP + 5-Phospho-alpha-D-ribose 1-diphosphate -> Diphosphate + 1-(5-Phosphoribosyl)-ATP in the cytoplasm. ATP phosphoribosyltransferase (EC 2.4.2.17), encoded by hisG [SCO1438].
- H2O + 1-(5-Phosphoribosyl)-ATP -> H+ + Diphosphate + 1-(5-Phosphoribosyl)-AMP in the cytoplasm. phosphoribosyl-ATP pyrophosphatase (EC 3.6.1.31), encoded by hisE [SCO1439].
- H2O + 1-(5-Phosphoribosyl)-AMP -> 1-(5-Phosphoribosyl)-5-[(5-phosphoribosylamino)methylideneamino]imidazole-4-carboxamide in the cytoplasm. phosphoribosyl-AMP cyclohydrolase (EC 3.5.4.19), encoded by hisI [SCO2044].
- 1-(5-Phosphoribosyl)-5-[(5-phosphoribosylamino)methylideneamino]imidazole-4-carboxamide <-> 5-[(5-phospho-1-deoxyribulos-1-ylamino)methylideneamino]-1-(5-phosphoribosyl)imidazole-4-carboxamide in the cytoplasm. 1-(5-phosphoribosyl)-5-[(5-phosphoribosylamino)methylideneamino)imidazole-4-carboxamide isomerase (irreversible) (EC 5.3.1.16), encoded by SCO2050.
- L-Glutamine + 5-[(5-phospho-1-deoxyribulos-1-ylamino)methylideneamino]-1-(5-phosphoribosyl)imidazole-4-carboxamide -> 5-Amino-1-(5-Phospho-D-ribosyl)imidazole-4-carboxamide + D-erythro-1-(Imidazol-4-yl)glycerol 3-phosphate + L-Glutamate + H+ in the cytoplasm. Imidazole-glycerol-3-phosphate synthase (EC 2.4.2.-, 4.1.3.-, 4.3.2.), encoded by SC4G6.17c [SCO2048] and hisH [SCO2051].
- D-erythro-1-(Imidazol-4-yl)glycerol 3-phosphate -> H2O + 3-(Imidazol-4-yl)-2-oxopropyl phosphate in the cytoplasm. imidazoleglycerol-phosphate dehydratase (EC 4.2.1.19), encoded by hisB [SCO2052].
- L-Glutamate + 3-(Imidazol-4-yl)-2-oxopropyl phosphate <-> 2-Oxoglutarate + L-Histidinol phosphate in the cytoplasm. histidinol-phosphate transaminase (EC 2.6.1.9), encoded by SCI39.06 [SCO1859] or SCO2053 or SCO3944.
- H2O + L-Histidinol phosphate -> L-Histidinol + Phosphate in the cytoplasm. histidinol-phosphatase (EC 3.1.3.15), encoded by SC7E4.05c [SCO5208].
- H2O + L-Histidinol + 2 NAD+ <-> 3 H+ + L-Histidine + 2 NADH in the cytoplasm. histidinol dehydrogenase (EC 1.1.1.23), encoded by hisD [SCO2054].
- L-Histidine <-> Ammonium + Urocanate in the cytoplasm. histidase (EC 4.3.1.3), encoded by hutH [SCO4932].
- H2O + Urocanate <-> 4-Imidazolone-5-propanoate in the cytoplasm. urocanase (EC 4.2.1.49), encoded by SCO3073.
- 4-Imidazolone-5-propanoate + H2O -> formyl-L-isoglutamine in the cytoplasm. 4-Imidazolone-5-propanoate hydratase (spontaneous), no gene assigned.
- 4-Imidazolone-5-propanoate + H2O -> N-Formimidoyl-L-glutamate + H+ in the cytoplasm. imidazolonepropionase (EC 3.5.2.7), encoded by SCE25.11c [SCO3070].
- N-Formimidoyl-L-glutamate + H2O + H+ -> Formamide + L-Glutamate in the cytoplasm. formimidoylglutamase (EC 3.5.3.8), no gene assigned.
- N-Formimidoyl-L-glutamate + H2O -> N-formyl-L-glutamate + Ammonium in the cytoplasm. formiminoglutamate deiminase (EC 3.5.3.13), encoded by G_SCO3071 [SCO3071].
- H2O + L-Histidinal + NAD+ <-> 2 H+ + L-Histidine + NADH in the cytoplasm. L-histidinal:NAD+ oxidoreductase (EC 1.1.1.23), encoded by hisD [SCO2054].
- L-Histidinol + NAD+ <-> H+ + L-Histidinal + NADH in the cytoplasm. L-Histidinol:NAD+ oxidoreductase (EC 1.1.1.23), encoded by hisD [SCO2054].

Genes: hisG, G_SCO3071, hutH, hisD, SC7E4.05c, SCI39.06, SCO2053, SCO3944, SC4G6.17c, hisH, hisB, SCE25.11c, hisI, hisE, SCO2050, SCO0782, SCO3123, SCO3073